A biotransformation pathway from the EAWAG-SOIL package
Degradation of ortho-phenylphenol in soil starts with rapid binding to the soil matrix within hours, with no pronounced formation of soluble intermediates. Humic substances fractionation indicated the non- extractable residues to be predominantly associated with the soil humin and humic acid fractions. Although not extractable, the immobilized residues are moderately mineralized, indicating their participation in breakdown of the radiolabel-containing phenylphenol core structure. The observed behaviour is in-line with literature information on rapid and irreversible soil binding of similar phenolic type compounds. Such effect has been attributed to oxidative coupling reactions, which may be both biologically mediated, or abiotic surface-catalyzed processes.

Pathway: 2-Phenylphenol (enviPath, EAWAG-SOIL).